This adipogenic gene network is centered on the up-regulated transcription factor CEBPA and interactions with several other transcription regulators (a)
Transcriptional analysis of abdominal fat in chickens divergently selected on bodyweight at two ages reveals novel mechanisms controlling adiposity: validating visceral adipose tissue as a dynamic endocrine and metabolic organ. C. W. Resnyk, et al. BMC Genomics. 2017;18:626. PMC5559791, F4

This adipogenic gene network is centered on the up-regulated transcription factor CEBPA and interactions with several other transcription regulators (a). Another major gene interaction network identified by a time-course microarray analysis of abdominal fat of HG and LG chickens (1-11 wk). Ingenuity Pathway Analysis (IPA) identified this functional gene interaction network from the unique set of 647 AR-DE genes shown in the Venn diagram (Fig. ). Red gene symbols indicate higher expression in HG adipose tissue, while green gene symbols indicate higher expression in visceral fat of the LG. The Ingenuity® Upstream Regulator Analysis determined additional direct target genes of CEBPA, KLF2 and FBXW7 (b). Ingenuity predicts the activation of CEPBA (orange gene symbol and arrows) and inhibition of KLF2 and FBXW7 (blue symbol and arrow)

Possible Homo sapiens genes, matched automatically to the figure's text: KPNB1, KPNA2, KPNA3, OSTN, LIMK1, DEPTOR, ACSF2, MED27, FBXW7, KLF13, ID3, KLF2, E2F4, CEBPA, MRTO4, ACSL1, CD36, BCL2, FABP4, ASS1, COL1A1, COL1A2, ALB, MYH10, DGAT2, ACSL4, LPL, FASN, GBP1, IRS2, HSD11B1, HLA-B, KLF5
